Complex: Sphingosine 1-phosphate receptor 2
Species: Homo sapiens
Database: CORUM
Description: G protein coupled receptors (GPCRs) form homo- and hetero-dimers or -oligomers, which are functionally important. Lysophosphatidic acid (LPA) and sphingosine-1-phosphate (S1P) are bioactive lysophopholipids involved in diverse biological processes. The study examined homo- and hetero-dimerization among three major LPA receptors (LPA(1-3)), three major S1P receptors (S1P(1-3)), as well as OGR1 and GPR4. LPA receptors form homo- and hetero-dimers within the LPA receptor subgroup and hetero-dimers with other receptors (S1P(1-3) and GPR4) (PMID: 17023202).
Synonyms: S1PR2 homodimer
Functions: sphingosine-1-phosphate receptor signaling pathway; G protein-coupled receptor signaling pathway
Cell line: HEK293 cells
Purification: beta galactosidase complementation
Reference: PMID 17023202

Subunits (1):
- S1PR2 (sphingosine-1-phosphate receptor 2): Sphingosine 1-phosphate receptor 2; 2 copies
